Reaction: 4-(hydroxylamino)-N,N-dimethylaniline (MNXM2616) + 2-octanone (MNXM99911) = N,N-dimethyl-4-nitrosoaniline (MNXM2697) + octan-2-ol (MNXM65337)
Mass and charge balanced.
Compounds:
- 4-(hydroxylamino)-N,N-dimethylaniline (MNXM2616; chebi:59991), C8H12N2O, charge 0, SMILES CN(C)C1=CC=C(NO)C=C1
- 2-octanone (MNXM99911; chebi:87434), C8H16O, charge 0, SMILES CCCCCCC(C)=O
- N,N-dimethyl-4-nitrosoaniline (MNXM2697; chebi:59990), C8H10N2O, charge 0, SMILES CN(C)C1=CC=C(N=O)C=C1
- octan-2-ol (MNXM65337; chebi:37869), C8H18O, charge 0, SMILES CCCCCCC(C)O

The same reaction in each source database:
- SABIO-RK: N,N-Dimethyl-4-nitrosoaniline + Octan-2-ol = Octan-2-one + 4-(Hydroxylamino)-N,N-dimethylaniline

Names: alcohol dehydrogenase (nicotinoprotein)
EC numbers: 1.1.99.36 (alcohol dehydrogenase (nicotinoprotein))
Source identifiers: SABIO-RK 14265
MetaNetX MNXR172155
